Organism: Homo sapiens
Modification: phosphorylation

Substrates and sites (the sources may list a subunit or partner of the modifying enzyme):
[this protein]: Thr157 [PhosphoSite, SIGNOR; PMID 21986944]; Tyr159 [PhosphoSite, SIGNOR; PMID 21986944]

Enzyme: MAK
Protein name: Serine/threonine-protein kinase MAK